Source: MiMeDB, the Microbial Metabolites Database

Reactions (main precursor => main product):
Selenophosphate => Phosphate; enzyme: L-seryl-tRNA(Sec) selenium transferase; found in 127 microbes, among them Campylobacter fetus, Escherichia coli, Paracoccus denitrificans, Yersinia enterocolitica, Campylobacter jejuni, Actinobacillus pleuropneumoniae, Yersinia pestis, Stutzerimonas stutzeri, Geobacter uraniireducens, Clostridium botulinum, Haemophilus influenzae, Pseudomonas putida, Klebsiella pneumoniae, Alkaliphilus metalliredigens, Pseudomonas aeruginosa, pseudotuberculosis, Campylobacter concisus, Arcobacter butzleri, Serratia proteamaculans, Alkaliphilus oremlandii, Salmonella enterica, Candidatus Desulforudis audaxviator, Shigella boydii, Proteus mirabilis, Helicobacter pylori, Escherichia fergusonii, Methylocella silvestris, Haemophilus parasuis, Desulfovibrio desulfuricans, Campylobacter lari, Nautilia profundicola, Geobacter sp. FRC-32, Desulfovibrio magneticus, Edwardsiella ictaluri, Desulfovibrio salexigens, Moorella thermoacetica, Aquifex aeolicus, Sinorhizobium meliloti, Desulfovibrio vulgaris, Geobacter sulfurreducens, Hyphomonas neptunium, Clostridium perfringens, Shigella flexneri, Pseudomonas entomophila, Sulfurimonas denitrificans, Shigella dysenteriae, Geobacter metallireducens, Carboxydothermus hydrogenoformans, Shigella sonnei, succiniciproducens, Desulfotalea psychrophila, Wolinella succinogenes, Photorhabdus luminescens, Helicobacter hepaticus, Haemophilus ducreyi, Shewanella oneidensis, Thermoanaerobacter tengcongensis, Pasteurella multocida, Peptoclostridium acidaminophilum; source RHEA

Reaction type: Transfer of L-seryl-tRNA(Sec) selenium